Pathway figure: Macrophages, Chronic Inflammation, and Insulin Resistance
Paper: Macrophages, Chronic Inflammation, and Insulin Resistance. He Li, et al. Cells. 2022 Oct;11(19):3001. PMC9562180, F2
Candidate Homo sapiens genes, from OCR of the figure and alias matching: TLR2, TLR4, MYD88, TRADD, TRAF2, IRS1, AKT1, IL6, IL6R, SOCS3
Candidate Mus musculus genes, from OCR of the figure and alias matching: Tlr2, Myd88, Tradd, Traf2, Irs1, Akt1, Il6, Socs3

Caption: Cytokines regulate insulin sensitivity in insulin target cells. Activation of the insulin receptor leads to tyrosine phosphorylation of IRS-1 and initiates insulin signal transduction. Activation of TLR2/4 and TNFR results in the promotion of NF-κB and JNK signaling pathways. The serine kinases IKK and JNK-1 could reduce the signaling of IRS-1 and impair downstream insulin signaling. Moreover, the activation of IKK causes phosphorylation and degradation of IκB; thus, NF-κB could translocate into the nucleus. JNK promotes the formation of the AP-1 transcription factor, which in turn transactivates inflammatory gene expression by NF-κB and AP-1, further contributing to insulin resistance. PPAR-γ suppresses the NF-κB transcription activity and upregulates IRS protein, which favors the improvement insulin sensitivity. LTB4 promotes JNK activation through BLT-1 and leads to subsequent IRS-1 serine phosphorylation, ultimately promoting cellular insulin resistance. Gal-3 directly inhibits the insulin receptor and impairs all the major steps in the insulin signaling pathway. Additionally, IL6 induces SOCS-3 and leads to proteasomal degradation of IRS-1 through binding to the IL-6 receptor. IL-1β stimulates the translocation of NF-κB to the nucleus through IL-1R1, promoting inflammatory gene expression. Also, lipid metabolites, including FFAs, ceramides, and DAG, activate the PKC to impair IRS-1, which directly interfere with insulin signaling.
